Reaction: sulfate + Galactosylceramide = Sulfatide + H2O
Not balanced or not checked.

The same reaction in each source database:
- KEGG: Sulfatide + H2O <=> Galactosylceramide + Sulfate

Names: arylsulfatase (type I); cerebroside-sulfatase
EC numbers: 3.1.6.1 (arylsulfatase (type I)); 3.1.6.8 (cerebroside-sulfatase)
Source identifiers: KEGG R06280
MetaNetX MNXR149007
